# Attention Deficit and Disruptive Behavior Disorders
Organism: Homo sapiens
Source: DisGeNet, disease

Members (2):
1. DRD4, S100B